# Cortical neurons
Organism: Homo sapiens
Source: UniProt tissue, tissue

Members (9):
1. AP3B2, BSCL2, CDK5, CTNNB1, EPHA5, KIAA0319L, PLTP, REST, SCN1B